Nifedipine
Fundulus lima, Comparative Toxicogenomics Database, MeSH D009543

Interactions in context:
- Nifedipine inhibits the reaction [Cadmium Chloride results in decreased activity of ABCC2 protein] (PMID 11961059)
- Nifedipine inhibits the reaction [Mercuric Chloride results in decreased activity of ABCC2 protein] (PMID 11961059)
